Lung fibrosis
Key event 1276, AOP-Wiki

Level of organisation: Organ
Upstream events: Collagen Deposition; Increase, Collagen accumulation

Part of:
- Peroxisome proliferator-activated receptors γ inactivation leading to lung fibrosis (AOP 206, as adverse outcome)
- Binding to ACE2 leading to lung fibrosis (AOP 319, as adverse outcome)
- Angiotensin II type 1 receptor (AT1R) agonism leading to lung fibrosis (AOP 382, as adverse outcome)
- Aryl hydrocarbon receptor activation leading to lung fibrosis through TGF-β dependent fibrosis toxicity pathway (AOP 414, as key event)
- Aryl hydrocarbon receptor activation leading to lung fibrosis through IL-6 toxicity pathway (AOP 415, as adverse outcome)

How it works:
This consecutive KE resulting in the acquisition of the accumulation of excess fibrous connective tissue, the adverse outcome on pulmonary fibrosis. Scar formation, the accumulation of excess fibrous connective tissue (the process called fibrosis), leads to thickening of the walls, and causes reduced oxygen supply in the blood. As a consequence patients suffer from perpetual shortness of breath.